Organism: Nitratidesulfovibrio vulgaris (strain DP4) (Desulfovibrio vulgaris)

Sub-pathway: L-isoleucine from 2-oxobutanoate
Step 2 of 4: Ketol-acid reductoisomerase (NADP(+)), gene ilvC (Dvul_1690), UniProt A1VE41, EC 1.1.1.86
  (2R)-2,3-dihydroxy-3-methylbutanoate + NADP(+) = (2S)-2-acetolactate + NADPH + H(+) [RHEA:22068]
  (2R,3R)-2,3-dihydroxy-3-methylpentanoate + NADP(+) = (S)-2-ethyl-2-hydroxy-3-oxobutanoate + NADPH + H(+) [RHEA:13493]
  Cofactors: Mg(2+)
  Evidence for the pathway: by sequence model
Step 3 of 4: Dihydroxy-acid dehydratase, gene ilvD (Dvul_0024), UniProt A1V9E1, EC 4.2.1.9
  (2R)-2,3-dihydroxy-3-methylbutanoate => 3-methyl-2-oxobutanoate + H2O [RHEA:24809]
  (2R,3R)-2,3-dihydroxy-3-methylpentanoate => (S)-3-methyl-2-oxopentanoate + H2O [RHEA:27694]
  Cofactors: [2Fe-2S] cluster, Mg(2+)
  Function: Functions in the biosynthesis of branched-chain amino acids. Catalyzes the dehydration of (2R,3R)-2,3-dihydroxy-3-methylpentanoate (2,3-dihydroxy-3-methylvalerate) into 2-oxo-3-methylpentanoate (2-oxo-3-methylvalerate) and of (2R)-2,3-dihydroxy-3-methylbutanoate (2,3-dihydroxyisovalerate) into 2-oxo-3-methylbutanoate (2-oxoisovalerate), the penultimate precursor to L-isoleucine and L-valine, respectively.
  Evidence for the pathway: by sequence model

Pathway: L-isoleucine biosynthesis (amino-acid biosynthesis) in Nitratidesulfovibrio vulgaris (strain DP4) (Desulfovibrio vulgaris).
